Reaction: Aphidicol-16-ene = 9alpha-copalyl diphosphate
Not balanced or not checked.

The same reaction in each source database:
- ModelSEED: syn-Copalyl diphosphate = Aphidicol-16-ene

Names: R06314

Source identifiers: ModelSEED rxn04187
MetaNetX MNXR197967
